MNXR144650: CDP-Diacylglycerol synthetase, yeast-specific

Reaction: 100 CTP + Phosphatidate, yeast-specific = 100 diphosphate + CDP-diacylglycerol
Not balanced or not checked.
Compounds:
- CTP (MNXM1103718; chebi:37563), C9H12N3O14P3, charge -4, SMILES NC1=NC(=O)N([C@@H]2O[C@H](COP(=O)([O-])OP(=O)([O-])OP(=O)([O-])[O-])[C@@H](O)[C@H]2O)C=C1
- Phosphatidate, yeast-specific (MNXM90650; seedM:cpd15276)
- diphosphate (MNXM11; chebi:33019), HO7P2, charge -3, SMILES [H]OP(=O)([O-])OP(=O)([O-])[O-]
- CDP-diacylglycerol (MNXM732256; seedM:cpd11427), C14H17N3O15P2*2, charge -2, SMILES [*]C(=O)OC[C@H](COP(=O)([O-])OP(=O)([O-])OC[C@H]1O[C@@H](N2C=CC(N)=NC2=O)[C@H](O)[C@@H]1O)OC([*])=O

The same reaction in each source database:
- ModelSEED rxn09550 (CDP-Diacylglycerol synthetase, yeast-specific; DASYN_SC): CTP + 0.01 Phosphatidate, yeast-specific = PPi + 0.01 CDP-diacylglycerol
